Reaction: NAD+ + Toluene-cis-dihydrodiol <-> NADH + H+ + 2,3-Dihydroxytoluene (SABIO-RK)